Ecsit complex (ECSIT, MT-CO2, GAPDH, TRAF6, NDUFAF1)

Organism: Homo sapiens

Subunits
Evolutionarily conserved signaling intermediate in Toll pathway, mitochondrial (ECSIT, UniProt Q9BQ95). Adapter protein of the Toll-like and IL-1 receptor signaling pathway that is involved in the activation of NF-kappa-B via MAP3K1. Promotes proteolytic activation of MAP3K1. Involved in the BMP signaling pathway. Required for normal embryonic development (By similarity).
Glyceraldehyde-3-phosphate dehydrogenase (GAPDH, UniProt P04406), EC 1.2.1.12; 2.6.99.-. Has both glyceraldehyde-3-phosphate dehydrogenase and nitrosylase activities, thereby playing a role in glycolysis and nuclear functions, respectively. Participates in nuclear events including transcription, RNA transport, DNA replication and apoptosis. Nuclear functions are probably due to the nitrosylase activity that mediates cysteine S-nitrosylation of nuclear target proteins such as SIRT1, HDAC2 and PRKDC. Modulates the organization and assembly of the cytoskeleton. Facilitates the CHP1-dependent microtubule and membrane associations through its ability to stimulate the binding of CHP1 to microtubules (By similarity). Glyceraldehyde-3-phosphate dehydrogenase is a key enzyme in glycolysis that catalyzes the first step of the pathway by converting D-glyceraldehyde 3-phosphate (G3P) into 3-phospho-D-glyceroyl phosphate. Component of the GAIT (gamma interferon-activated inhibitor of translation) complex which mediates interferon-gamma-induced transcript-selective translation inhibition in inflammation processes. Upon interferon-gamma treatment assembles into the GAIT complex which binds to stem loop-containing GAIT elements in the 3'-UTR of diverse inflammatory mRNAs (such as ceruplasmin) and suppresses their translation.
Cytochrome c oxidase subunit 2 (MT-CO2, UniProt P00403). Cytochrome c oxidase is the component of the respiratory chain that catalyzes the reduction of oxygen to water. Subunits 1- 3 form the functional core of the enzyme complex. Subunit 2 transfers the electrons from cytochrome c via its binuclear copper A center to the bimetallic center of the catalytic subunit 1
Complex I intermediate-associated protein 30, mitochondrial (NDUFAF1, UniProt Q9Y375). Chaperone protein involved in the assembly of the mitochondrial NADH:ubiquinone oxidoreductase complex (complex I)
TNF receptor-associated factor 6 (TRAF6, UniProt Q9Y4K3), EC 2.3.2.27. E3 ubiquitin ligase that, together with UBE2N and UBE2V1, mediates the synthesis of 'Lys-63'-linked-polyubiquitin chains conjugated to proteins, such as IKBKG, IRAK1, AKT1 and AKT2. Also mediates ubiquitination of free/unanchored polyubiquitin chain that leads to MAP3K7 activation. Leads to the activation of NF-kappa-B and JUN. May be essential for the formation of functional osteoclasts. Seems to also play a role in dendritic cells (DCs) maturation and/or activation. Represses c-Myb-mediated transactivation, in B-lymphocytes. Adapter protein that seems to play a role in signal transduction initiated via TNF receptor, IL-1 receptor and IL-17 receptor. Regulates osteoclast differentiation by mediating the activation of adapter protein complex 1 (AP-1) and NF-kappa-B, in response to RANK-L stimulation. Together with MAP3K8, mediates CD40 signals that activate ERK in B-cells and macrophages, and thus may play a role in the regulation of immunoglobulin production.